# Acetophenazine
KEGG compound C06807

Properties
- Formula: C23H29N3O2S
- Exact mass: 411.1980
- Mol weight: 411.56

Classification
- Anatomical Therapeutic Chemical (ATC) classification > N NERVOUS SYSTEM > N05 PSYCHOLEPTICS > N05A ANTIPSYCHOTICS > N05AB Phenothiazines with piperazine structure > N05AB07 Acetophenazine
- Drug groups > Neuropsychiatric agent > DG03200  Antipsychotic agent > DG01905  Phenothiazine antipsychotics > DG00878  Acetophenazine

Comment
- ATC code: N05AB07
- Drug group: DG00878

Cross-references
- CAS: 2751-68-0
- PubChem: 9026
- ChEBI: 2401
- NIKKAJI: J7.905G
